Organism: Homo sapiens

Regulation collected from pathway and interaction resources:
- Binding partners, no direction known: UROD [HuRI, IntAct; PMID 25416956, 31515488, 32296183]

Intercellular roles and location: intracellular

Target: LRATD2
Identifier: Q96KN1
Protein name: Protein LRATD2